Disease: Peroxisomal beta-oxidation enzyme deficiency
KEGG disease H00407
Category: Inherited metabolic disorder

Peroxisomal beta-oxidation enzyme deficiency is a group of inherited peroxisomal diseases caused by mutation of one of genes that encode peroxisomal fatty acid beta-oxidation system enzymes. The system includes straight-chain acyl-CoA oxidase (ACOX1), 2-methylacyl CoA racemase (AMACR), D-bifunctional protein (DBP) and sterol carrier protein X (SCPx). It is known that some types of fatty acids including very-long-chain fatty acids (VLCFA), branched-chain fatty acid, and the bile acid synthesis intermediates, rely fully on peroxisomes for beta-oxidation. The enzyme defects result in the accumulation of these fatty acids in many organs. The clinical manifestations mimic those of the Zellweger syndrome spectrum.

Genes:
- ACOX1 (acyl-CoA oxidase 1)
- HSD17B4 (hydroxysteroid 17-beta dehydrogenase 4)
- AMACR (alpha-methylacyl-CoA racemase)
- SCP2 (sterol carrier protein 2)

Pathways:
- Biosynthesis of unsaturated fatty acids (hsa01040)
- Primary bile acid biosynthesis (hsa00120)
- Peroxisome (hsa04146)

Networks:
- beta-Oxidation in peroxisome (nt06021)

Subgroups:
- Peroxisomal acyl-CoA oxidase deficiency
- D-bifunctional protein deficiency
- Alpha-methylacyl-CoA racemase deficiency
- Sterol carrier protein 2 deficiency

Classification:
- Human diseases in ICD-11 classification > 05 Endocrine, nutritional or metabolic diseases > Metabolic disorders > Inborn errors of metabolism > 5C57  Peroxisomal diseases
- Pathway-based classification of diseases > Lipid/glycolipid metabolism > nt06021  beta-Oxidation in peroxisome

Cross-references:
- ICD-11: 5C57.1
- MeSH: D018901

References:
- Shimozawa N. Molecular and clinical aspects of peroxisomal diseases. J Inherit Metab Dis 30:193-7 (2007) doi:10.1007/s10545-007-0516-z
- Funato M et al. Aberrant peroxisome morphology in peroxisomal beta-oxidation enzyme deficiencies. Brain Dev 28:287-92 (2006) doi:10.1016/j.braindev.2005.10.010
- Wanders RJ et al. Peroxisomes, lipid metabolism and lipotoxicity. Biochim Biophys Acta 1801:272-80 (2010) doi:10.1016/j.bbalip.2010.01.001
